Physiological and pathophysiological stimuli regulate tonicity-responsive enhanced binding protein (TonEBP) in diverse cell types
Tonicity-independent regulation of the osmosensitive transcription factor TonEBP (NFAT5). Julia A. Halterman, et al. Am J Physiol Cell Physiol. 2012 Jan 1;302(1):C1-C8. PMC3328893, Fig. 1

Physiological and pathophysiological stimuli regulate tonicity-responsive enhanced binding protein (TonEBP) in diverse cell types. Novel, tonicity-independent stimuli regulate TonEBP expression, transactivation, nuclear translocation, reporter activity, and downstream TonEBP-dependent gene activation. Solid lines represent more defined signaling cascades, whereas dashed lines represent less defined pathways. In T-cells, T-cell receptor activation and PMA + ionomycin (a calcium ionophore) upregulate TonEBP expression and activity via the calcineurin (CaN) pathway. CaN inhibitors cyclosporine A (CsA) and FK506 block T-cell receptor and PMA + ionomycin stimulation of TonEBP. In carcinomas, α6β4 integrin clustering stimulates TonEBP expression and activity leading to enhanced s100 calcium binding protein a4 (s100a4) gene expression and increased carcinoma migration and invasion. TPA + ionomycin stimulation also upregulates TonEBP activity in carcinomas. In nucleus pulposus cells of the intervertebral disc, PMA + ionomycin stimulates TonEBP expression, independent of calcineurin, which leads to increased β1,3-glucuroosyltransferase-I (GlcAT-I) gene expression. Bone morphogenetic protein 2 (BMP-2) and transforming growth factor β (TFG-β) both upregulate TonEBP expression and transactivation in nucleus pulposus cells resulting in increased GlcAT-1 expression. In fibroblast-like synoviocytes within rheumatoid arthritic joints, interleukin-1β (IL-1β) and tumor necrosis factor-α (TNF-α) upregulate TonEBP expression resulting in fibroblast-like synoviocyte proliferation and increased cell survival. In vascular smooth muscle cells, angiotensin II stimulates TonEBP nuclear translocation and activity independent of calcineurin, which results in increased smooth muscle α-actin (SMαA) gene expression. Also in vascular smooth muscle cells, platelet-derived growth factor BB (PDGF-BB) upregulates TonEBP expression and activity, independent of calcineurin, leading to increased smooth muscle cell migration. In kidney cells, superoxide + NaCl-induced hypertonicity augments TonEBP transactivation and activity resulting in increased expression of the sodium chloride/betaine cotransporter (BGT1) gene and increased kidney cell survival. Also in kidney cells, nitric oxide increases TonEBP S-nitrosylation leading to decreased TonEBP activity, inhibited expression of aldose reductase (AR), and sodium/myoinositol cotransporter (SMIT) gene expression and is believed to contribute to diuresis.

Automatic matches of the figure's words to Homo sapiens gene names (unchecked): BMP2, IL16, AR
